Pathway figure: An alternative model for PdhS2 regulation of CtrA activity
Paper: Reciprocal control of motility and biofilm formation by the PdhS2 two-component sensor kinase of Agrobacterium tumefaciens . Jason E. Heindl, et al. Microbiology (Reading). 2019 Feb;165(2):146-162. PMC7003649, F7

Caption: An alternative model for PdhS2 regulation of CtrA activity. Our data are consistent with PdhS2 intersecting the DivK–CtrA regulatory pathway at one of two points. Pathway A: canonical genetic model with PdhS2 interacting with DivK. The phosphorylation status of DivK then modulates CtrA activity through the CckA–ChpT–CtrA axis. Pathway B: DivK-independent model of CtrA regulation by PdhS2 through an unidentified response regulator, RR-X. Both routes to the regulation of CtrA activity ultimately affect the phosphorylation status of CtrA, affecting occupancy at CtrA-regulated promoters, and finally leading to inverse regulation of attachment (primarily through cdGMP pools) and separately motility. Regulatory proteins: blue text; histidine kinases; orange text, histidine phosphotransferase (Hpt), green text, response regulators. RR-X indicates a putative response regulator, yet to be identified.
